Pathway figure: PINs-mediated auxin transport regulation during salt stress
Paper: Role of transcriptional regulation in auxin-mediated response to abiotic stresses. Davide Marzi, et al. Front Genet. 2024;15(NA). PMC11076734, F4
Possible Homo sapiens genes, matched automatically to the figure's text: PIN1, PIN4, SOS2

Caption: Schematic representation of PINs-mediated auxin transport regulation during salt stress. Responses to salt treatment involve different pathways that regulate the expression of PINs to modulate auxin distribution in roots. Arrows indicate positive regulation, and T-bars indicate negative regulation
